Regulon: glnA regulon
Species: Synechococcus elongatus PCC 7942
Database: RegPrecise 3
Biological process: Nitrogen assimilation
Effector: L-glutamine
Regulator family: RF01739
Regulog: glnA - Cyanobacteria
Regulator type: RNA regulatory element
Size: 1 genes in 1 operons
Method: comparative genomics reconstruction; positions are relative to the first gene's start codon

Regulated operons:
Operon IF17
  Element: AATCGTTGGCCCAGT... at -94 (score 41.6)
  IF17 (Synpcc7942_2529): Glutamine synthetase inactivating factor IF17
